# ALIS3, ALA-interacting subunit 3 (Arabidopsis thaliana)

Lipid-related gene in the LIPID MAPS Proteome Database (LMP009805). Gene ID 841873. UniProt Q9SLK2.

Synonyms: F20D21.14; F20D21_14
GO component: Golgi apparatus (IEA); endoplasmic reticulum (IEA); integral component of membrane (IEA)
Domains: CDC50/LEM3 family